MNXR199478: reaction in the MetaNetX namespace

Reaction: 45 GDP + [alpha-D-Man-(1->6)]60-(Man9GlcNAc2-[protein] = 45 GDP-alpha-D-mannose + [alpha-D-Man-(1->6)]10-(Man9GlcNAc2-[protein]
Not balanced or not checked.
Compounds:
- GDP (MNXM1103285; chebi:58189), C10H12N5O11P2, charge -3, SMILES NC1=NC2=C(N=CN2[C@@H]2O[C@H](COP(=O)([O-])OP(=O)([O-])[O-])[C@@H](O)[C@H]2O)C(=O)N1
- [alpha-D-Man-(1->6)]60-(Man9GlcNAc2-[protein] (MNXM1562657; metacycM:60xMan-16-Man8GlcNAc2-proteins), C158H261N4O127*3, charge 0, SMILES [*]N[C@@H](CC(=O)NC1O[C@H](CO)[C@@H](O[C@@H]2O[C@H](CO)[C@@H](O[C@@H]3O[C@H](CO[C@H]4O[C@H](CO[C@H]5O[C@H](CO)[C@@H](O)[C@H](O)[C@@H]5O[C@H]5O[C@H](CO)[C@@H](O)[C@H](O)[C@@H]5O)[C@@H](O)[C@H](O[C@H]5O[C@H](CO[C@H]6O[C@H](CO[C@H]7O[C@H](CO[C@H]8O[C@H](CO[C@H]9O[C@H](CO[C@H]%10O[C@H](CO[C@H]%11O[C@H](CO[C@H]%12O[C@H](CO[C@H]%13O[C@H](CO[C@H]%14O[C@H](CO[C@H]%15O[C@H](CO[C@H]%16O[C@H](CO[C@H]%17O[C@H](CO[C@H]%18O[C@H](CO[C@H]%19O[C@H](CO[*])[C@@H](O)[C@H](O)[C@@H]%19O)[C@@H](O)[C@H](O)[C@@H]%18O)[C@@H](O)[C@H](O)[C@@H]%17O)[C@@H](O)[C@H](O)[C@@H]%16O)[C@@H](O)[C@H](O)[C@@H]%15O)[C@@H](O)[C@H](O)[C@@H]%14O)[C@@H](O)[C@H](O)[C@@H]%13O)[C@@H](O)[C@H](O)[C@@H]%12O)[C@@H](O)[C@H](O)[C@@H]%11O)[C@@H](O)[C@H](O)[C@@H]%10O)[C@@H](O)[C@H](O)[C@@H]9O)[C@@H](O)[C@H](O)[C@@H]8O)[C@@H](O)[C@H](O)[C@@H]7O)[C@@H](O)[C@H](O)[C@@H]6O)[C@@H](O)[C@H](O)[C@@H]5O)[C@@H]4O)[C@@H](O)[C@H](O[C@H]4O[C@H](CO[C@H]5O[C@H](CO)[C@@H](O)[C@H](O)[C@@H]5O)[C@@H](O)[C@H](O)[C@@H]4O[C@H]4O[C@H](CO)[C@@H](O)[C@H](O)[C@@H]4O[C@H]4O[C@H](CO)[C@@H](O)[C@H](O)[C@@H]4O)[C@@H]3O)[C@H](O)[C@H]2NC(C)=O)[C@H](O)[C@H]1NC(C)=O)C([*])=O
- GDP-alpha-D-mannose (MNXM1104188; chebi:57527), C16H23N5O16P2, charge -2, SMILES NC1=NC2=C(N=CN2[C@@H]2O[C@H](COP(=O)([O-])OP(=O)([O-])O[C@H]3O[C@H](CO)[C@@H](O)[C@H](O)[C@@H]3O)[C@@H](O)[C@H]2O)C(=O)N1
- [alpha-D-Man-(1->6)]10-(Man9GlcNAc2-[protein] (MNXM1562584; metacycM:10xMan-16-Man8GlcNAc2-proteins), C134H222N4O107*2, charge 0, SMILES [*]N[C@@H](CC(=O)NC1O[C@H](CO)[C@@H](O[C@@H]2O[C@H](CO)[C@@H](O[C@@H]3O[C@H](CO[C@H]4O[C@H](CO[C@H]5O[C@H](CO)[C@@H](O)[C@H](O)[C@@H]5O[C@H]5O[C@H](CO)[C@@H](O)[C@H](O)[C@@H]5O)[C@@H](O)[C@H](O[C@H]5O[C@H](CO[C@H]6O[C@H](CO[C@H]7O[C@H](CO[C@H]8O[C@H](CO[C@H]9O[C@H](CO[C@H]%10O[C@H](CO[C@H]%11O[C@H](CO[C@H]%12O[C@H](CO[C@H]%13O[C@H](CO[C@H]%14O[C@H](CO[C@H]%15O[C@H](CO)[C@@H](O)[C@H](O)[C@@H]%15O)[C@@H](O)[C@H](O)[C@@H]%14O)[C@@H](O)[C@H](O)[C@@H]%13O)[C@@H](O)[C@H](O)[C@@H]%12O)[C@@H](O)[C@H](O)[C@@H]%11O)[C@@H](O)[C@H](O)[C@@H]%10O)[C@@H](O)[C@H](O)[C@@H]9O)[C@@H](O)[C@H](O)[C@@H]8O)[C@@H](O)[C@H](O)[C@@H]7O)[C@@H](O)[C@H](O)[C@@H]6O)[C@@H](O)[C@H](O)[C@@H]5O)[C@@H]4O)[C@@H](O)[C@H](O[C@H]4O[C@H](CO[C@H]5O[C@H](CO)[C@@H](O)[C@H](O)[C@@H]5O)[C@@H](O)[C@H](O)[C@@H]4O[C@H]4O[C@H](CO)[C@@H](O)[C@H](O)[C@@H]4O[C@H]4O[C@H](CO)[C@@H](O)[C@H](O)[C@@H]4O)[C@@H]3O)[C@H](O)[C@H]2NC(C)=O)[C@H](O)[C@H]1NC(C)=O)C([*])=O
EC numbers: 2.4.1

The same reaction in each source database:
- MetaCyc RXN-22688: 45 GDP-alpha-D-mannose + [alpha-D-Man-(1->6)]10-(Man9GlcNAc2-[protein] => [alpha-D-Man-(1->6)]60-(Man9GlcNAc2-[protein] + 45 GDP + 45 H+
